Organism: Pseudomonas aeruginosa PAO1
Location: Cytoplasmic Membrane
General function: protein secretion by the type II secretion system, extracellular transport

Gene Ontology
Component: type II protein secretion system complex
Process: protein secretion by the type II secretion system; extracellular transport

Protein: general secretion pathway protein M (xcpZ, PA3095)